Pathway figure: Analysis of the Serum Profile of Cytokines Involved in the T-Helper Cell Type 17 Immune Response Pathway in Atopic Children with Food Allergy
Paper: Analysis of the Serum Profile of Cytokines Involved in the T-Helper Cell Type 17 Immune Response Pathway in Atopic Children with Food Allergy. Kacper Packi, et al. Int J Environ Res Public Health. 2022 Jul;19(13):7877. PMC9265836, F6
Text mining of the figure suggests these Homo sapiens genes: IL1B, IL4, IL25, MYDGF, EOS, IKZF4, PRSS33, IL37, IL23A, IL17F, IL12A, IL12B, NELFCD, IFNG

Caption: Involvement of IL-1 beta in the inflammatory response in patients with food allergy (FA) and atopic dermatitis (AD). There is an increased concentration of IL-1 beta in (A) IgE-mediated hypersensitivity along the Th2 pathway, similar to the acute phase of AD. There are two possible sources of IL-1 beta. The first is damaged skin. In response to the contact of food allergens with damaged tissue, IL-1 beta is released, leading to the increased production of Th2 cells. On the other hand, IL-1 beta is produced and released by recruited eosinophils that migrate to inflammatory sites in response to type 2 cytokines, e.g., IL-4 []. Increased concentration of IL-1 beta leads to the polarization of naive Th cells into the Th17 lineage. The resulting Th17 lymphocytes release the cytokines IL-17A and IL-17F, which affect both the Th2 cells and the eosinophils. In addition to IL-1 beta, eosinophils release, among others, IL-25 (IL-17E), which enhances the production of Th2 inflammatory mediators. The interaction of Th2 cells, eosinophils, and Th17 via their cytokines drives the inflammatory loop. The inflammatory loop is marked with a dashed red line. IL-1 beta is the major initiator of the inflammatory loop cascade (A). Otherwise, eosinophils are able to switch between the Th2 and Th1 pathway via IL-12. It is the site of transition for (B) delayed food allergy along the Th1 pathway, similar to chronic AD. Eos–eosinophil; Th2–type 2 helper T cell; Th17–type 17 helper T cell; Th1–type 1 helper T cell.
